Organism: Cronobacter sakazakii (strain ATCC BAA-894) (Enterobacter sakazakii)

Member: Proofreading thioesterase EntH, gene entH (ESA_00800), UniProt A7MKY7, EC 3.1.2.-
  Location: Cytoplasm
  Function: Required for optimal enterobactin synthesis. Acts as a proofreading enzyme that prevents EntB misacylation by hydrolyzing the thioester bound existing between EntB and wrongly charged molecules.
  Evidence for the pathway: by sequence model

Pathway: enterobactin biosynthesis (siderophore biosynthesis) in Cronobacter sakazakii (strain ATCC BAA-894) (Enterobacter sakazakii).
